A4galt (Lactosylceramide 4-alpha-galactosyltransferase, Q9JI93), Rattus norvegicus
============================================================

Lipid metabolism enzyme curated in SwissLipids (SLP:000000761). Curated reactions: 1.

- UDP-alpha-D-galactose + Lactosyl ceramide (d18:1(4E)) => UDP + Ganglioside Gb3 (d18:1) + H+ [RHEA:11925]